Organism: Homo sapiens

Regulation collected from pathway and interaction resources:
1. ANXA1 (Annexin A1) acts on [this gene product] [CellTalkDB, Cellinker, Fantom5, HPRD, Ramilowski2015, STRING, connectomeDB2020, iTALK; PMID 14506282]
2. ANXA2 (Annexin A2) acts on [this gene product] [Cellinker, HPRD; PMID 14506282]
3. QDPR (Dihydropteridine reductase) acts on [this gene product] [CellTalkDB, Fantom5, STRING, iTALK; PMID 32196115]
4. AR (Androgen receptor) regulates transcription of [this gene product] [HTRIdb; PMID 20610535]

Intercellular roles and location: adhesion, cell adhesion, cell surface, extracellular, intracellular, intracellular intercellular related, plasma membrane, transmembrane, transmembrane predicted

Target: DYSF
Identifier: O75923
Protein name: Dysferlin